EIF2B1
Organism: Homo sapiens
Identifier: Q14232
Protein name: Translation initiation factor eIF2B subunit alpha

Regulation collected from pathway and interaction resources:
EIF2S1 (Eukaryotic translation initiation factor 2 subunit 1) inhibits EIF2B1 [Cui2007, HINT, HPRD, KEGG-MEDICUS, Wang; PMID 31048491, 31048492, 33220178, 9446619, 8887689]
GSK3B (Glycogen synthase kinase-3 beta) inhibits EIF2B1 [SIGNOR; PMID 21798082]
Signalling regulators without a cited paper, each activates EIF2B1: CSNK2A1 [Wang]
E2F4 (Transcription factor E2F4) regulates transcription of EIF2B1 [HTRIdb; PMID 17531812]
Binding partners, no direction known: ADRA2A [HPRD, InnateDB; PMID 9235896]; ADRA2B [HPRD, InnateDB; PMID 9235896]; ADRA2C [HPRD, InnateDB; PMID 9235896]; ADRB2 [HPRD, InnateDB, SPIKE; PMID 9235896, 17145710]; ARL4D [HPRD, SPIKE; PMID 16169070]; EIF2B1 [HINT, HPRD, HuRI, IntAct; PMID 19631657, 25502805, 29599213, 29599245, 31048491, 31048492, 33220178, 33688831, 34103529, 34876554, 34876589, 35416150, 37945896, 10858531, 25416956, 31515488, 32296183]; GORASP2 [HuRI, IntAct; PMID 25416956, 29892012, 31515488, 32296183]; MRPL4 [HPRD, SPIKE; PMID 16169070]; MTG1 [Cui2007, Wang]; NTAQ1 [HuRI, IntAct; PMID 25416956, 31515488, 32296183]; RD3 [HuRI, IntAct; PMID 25416956, 31515488, 32296183]

Intercellular roles and location: intracellular
SIGNOR pathways: Initiation of Translation